Vitamin B6 metabolism in Pseudomonas aeruginosa PAO1
Subsystem of Published model iMO1056, a genome-scale metabolic model of Pseudomonas aeruginosa PAO1. It holds 2 reactions and 1 gene.
The model file names no subsystems; reactions are grouped by the subsystem or pathway that their identifiers have in BiGG, VMH, KEGG or MetaCyc, so a group may be only a fragment of its pathway.

- O2 + Pyridoxine 5'-phosphate <-> Hydrogen peroxide + H+ + Pyridoxal 5'-phosphate in the cytosol. pyridoxine 5'-phosphate oxidase, encoded by pdxH.
- O2 + Pyridoxine <-> Hydrogen peroxide + Pyridoxal in the cytosol. pyridoxine oxidase (EC 1.1.3.12, 1.4.3.5), encoded by pdxH.